7-Hydroxy-2',4',5'-trimethoxyisoflavone
KEGG compound C16188

## Properties
Formula: C18H16O6
Exact mass: 328.0947
Mol weight: 328.31

## Reactions
2'-Hydroxyformononetin <=> 7-Hydroxy-2',4',5'-trimethoxyisoflavone (R07735)
7-Hydroxy-2',4',5'-trimethoxyisoflavone <=> 9-Demethylmunduserone (R07736)

## Pathways
Isoflavonoid biosynthesis (map00943)
Biosynthesis of secondary metabolites (map01110)

## Classification
Lipids > PK  Polyketides > PK12 Flavonoids > PK1205 Isoflavonoids
Phytochemical compounds > Flavonoids > Isoflavonoids > Isoflavones

## Cross-references
PubChem: 47205496
ChEBI: 80369
LIPIDMAPS: LMPK12050089
KNApSAcK: C00009413
NIKKAJI: J2.798.749D
